Biosynthesis of luminmycin A, glidobactin A, cepafungin I in Photorhabdus laumondii subsp. laumondii TTO1

Organism: Photorhabdus laumondii subsp. laumondii TTO1 (NCBI taxon 243265)
Biosynthetic class: NRPS, Type I (release by macrolactamization); PKS, Type I
Locus: CP024901.1, positions 2202808-2257564. Evidence linking the locus to the compound: Heterologous expression
Annotation: completeness unknown, quality questionable.

Compounds
luminmycin A: C27H44N4O5, 504.3312 Da; SMILES CCCCCCC\C=C\C=C\C(=O)N[C@@H]([C@@H](C)O)C(=O)N[C@H]1CCCCNC(=O)\C=C\[C@H](C)NC1=O; bioactivity: Cytotoxicity; structure evidence: NMR [doi:10.1021/np300444e]; database ids npatlas:NPA01451, pubchem:71452834, npatlas:NPA001451
glidobactin A: C27H44N4O6, 520.3261 Da; SMILES CCCCCCC/C=C/C=C/C(N[C@@H]([C@@H](C)O)C(N[C@H]1C[C@H](CCNC(/C=C/[C@@H](NC1=O)C)=O)O)=O)=O; bioactivity: Enzyme inhibition, Cytotoxicity, Antifungal; structure evidence: NMR [doi:10.7164/antibiotics.41.1338]; database ids npatlas:NPA020767, pubchem:6439229
cepafungin I: C28H46N4O6, 534.3417 Da; SMILES CC(C)CCCCC/C=C/C=C/C(N[C@@H]([C@@H](C)O)C(N[C@H]1C[C@H](CCNC(/C=C/[C@@H](NC1=O)C)=O)O)=O)=O; structure evidence: Mass spectrometry [doi:10.1038/s41564-019-0573-8]; NMR [doi:10.7164/antibiotics.43.788]; database ids npatlas:NPA021312, pubchem:139589261

Genes, in cluster order
PluTT01m_09560 (AXG46991.1; 544 aa, + strand): methyl-accepting chemotaxis protein. predicted role: other
PluTT01m_09565 (AXG46992.1; 295 aa, + strand): protein-glutamate O-methyltransferase CheR
PluTT01m_09570 (AXG46993.1; 350 aa, + strand): chemotaxis response regulator protein-glutamate methylesterase. predicted role: regulatory; EC 3.1.1.61
PluTT01m_09575 (AXG46994.1; 129 aa, + strand): chemotaxis protein CheY. predicted role: regulatory
PluTT01m_09580 (AXG46995.1; 216 aa, + strand): protein phosphatase CheZ
PluTT01m_09585 (AXG46996.1; 142 aa, - strand): IS200/IS605 family transposase
PluTT01m_09590 (71 aa, - strand): IS110 family transposase
aepX (PluTT01m_09595, AXG46997.1; 246 aa, + strand): phosphoenolpyruvate mutase. predicted role: biosynthetic; domains PEP_mutase, phosphonates
PluTT01m_09600 (AXG46998.1; 443 aa, + strand): LLM class flavin-dependent oxidoreductase. predicted role: biosynthetic, additional
PluTT01m_09605 (228 aa, + strand): hypothetical protein. predicted role: biosynthetic; domains HMGL-like
PluTT01m_09610 (AXG49818.1; 412 aa, + strand): 3-isopropylmalate dehydratase large subunit
PluTT01m_09615 (AXG46999.1; 185 aa, + strand): hypothetical protein
PluTT01m_09620 (AXG47000.1; 261 aa, + strand): class I SAM-dependent methyltransferase
PluTT01m_09625 (AXG47001.1; 153 aa, + strand): N-acetyltransferase
PluTT01m_09630 (AXG47002.1; 387 aa, + strand): ATP-grasp domain-containing protein. predicted role: biosynthetic, additional; domains ATP-grasp
PluTT01m_09635 (AXG47003.1; 377 aa, + strand): ATP-grasp domain-containing protein
PluTT01m_09640 (AXG47004.1; 412 aa, + strand): MFS transporter. predicted role: transport
PluTT01m_09645 (AXG47005.1; 306 aa, + strand): hypothetical protein
PluTT01m_09650 (AXG47006.1; 120 aa, - strand): nuclear transport factor 2 family protein. predicted role: biosynthetic, additional; domains PF07366
PluTT01m_09655 (AXG47007.1; 1065 aa, - strand): non-ribosomal peptide synthetase. predicted role: biosynthetic; domain order Condensation_Starter - AMP-binding - PCP
PluTT01m_09660 (AXG47008.1; 421 aa, - strand): MFS transporter. predicted role: transport
PluTT01m_09665 (AXG49819.1; 4144 aa, - strand): hybrid non-ribosomal peptide synthetase/type I polyketide synthase. predicted role: biosynthetic; domain order Condensation_LCL - AMP-binding - PCP - Condensation_LCL - AMP-binding - PP-binding - PKS_KS(Hybrid-KS) - PKS_AT - PKS_DH2 - PKS_KR - PCP - Thioesterase
PluTT01m_09670 (AXG47009.1; 272 aa, - strand): hypothetical protein
PluTT01m_09675 (36 aa, + strand): IS982 family transposase
PluTT01m_09680 (AXG47010.1; 468 aa, - strand): porin
PluTT01m_09685 (AXG47011.1; 670 aa, + strand): branched-chain alpha-keto acid dehydrogenase. predicted role: biosynthetic, additional; domains DXP_synthase_N
PluTT01m_09690 (AXG47012.1; 521 aa, + strand): branched-chain alpha-keto acid dehydrogenase subunit E2. predicted role: biosynthetic, additional; domain order PKS_PP
PluTT01m_09695 (AXG47013.1; 616 aa, + strand): polyketide synthase. predicted role: biosynthetic, additional; domain order PKS_KS(Trans-AT-KS)
PluTT01m_09700 (AXG47014.1; 140 aa, + strand): cupin domain-containing protein
PluTT01m_09705 (37 aa, - strand): IS982 family transposase
PluTT01m_09710 (AXG47015.1; 83 aa, + strand): DUF2442 domain-containing protein
PluTT01m_09715 (61 aa, - strand): pyocin immunity protein
PluTT01m_09720 (AXG47016.1; 61 aa, - strand): hypothetical protein
PluTT01m_09725 (AXG47017.1; 155 aa, - strand): pyocin immunity protein
PluTT01m_09730 (AXG47018.1; 156 aa, - strand): pyocin immunity protein
PluTT01m_09735 (165 aa, - strand): killer protein of pyocin s3
PluTT01m_09740 (AXG47019.1; 85 aa, - strand): bacteriocin immunity protein
PluTT01m_09745 (441 aa, - strand): killer protein of pyocin s3
PluTT01m_09750 (AXG47020.1; 383 aa, + strand): flagellar type III secretion system protein FlhB

Assembly line
Module 1 on PluTT01m_09655 (NRPS type1): condensation (Starter) - adenylation selecting threonine [Structure-based inference [PMID 31611640]]
Module 2 on PluTT01m_09665 (NRPS type1): condensation (LCL) - adenylation selecting lysine, 4S-hydroxylysine [Structure-based inference [PMID 31611640]]
Module 3 on PluTT01m_09665 (NRPS type1): condensation (LCL) - adenylation selecting alanine [Structure-based inference [PMID 31611640]]
Module 4 on PluTT01m_09665 (PKS modular): ketosynthase - acyltransferase - ketoreductase (stereochemistry B) - dehydratase - ACP

References: PMID 31611640, doi:10.1021/np300444e, doi:10.7164/antibiotics.41.1338, doi:10.1038/nature06782, doi:10.1038/s41564-019-0573-8, doi:10.7164/antibiotics.43.788